# Calcium chloride anhydrous
KEGG compound C08130

Properties
- Formula: CaCl2
- Exact mass: 109.9003
- Mol weight: 110.98

Classification
- Anatomical Therapeutic Chemical (ATC) classification > A ALIMENTARY TRACT AND METABOLISM > A12 MINERAL SUPPLEMENTS > A12A CALCIUM > A12AA Calcium > A12AA07 Calcium chloride
- Anatomical Therapeutic Chemical (ATC) classification > B BLOOD AND BLOOD FORMING ORGANS > B05 BLOOD SUBSTITUTES AND PERFUSION SOLUTIONS > B05X I.V. SOLUTION ADDITIVES > B05XA Electrolyte solutions > B05XA07 Calcium chloride
- Anatomical Therapeutic Chemical (ATC) classification > G GENITO URINARY SYSTEM AND SEX HORMONES > G04 UROLOGICALS > G04B UROLOGICALS > G04BA Acidifiers > G04BA03 Calcium chloride
- Risk category of Japanese OTC drugs > Third-class OTC drugs > Inorganic and organic chemicals > Calcium chloride
- Drug groups > Gastrointestinal agent > DG01980  Calcium > DG00137  Calcium chloride

Comment
- ATC code: A12AA07 B05XA07 G04BA03
- Drug group: DG00137

Cross-references
- CAS: 10043-52-4
- PubChem: 10330
- ChEBI: 3312
- J-GLOBAL: J43.724G
